Glycerophospholipid metabolism in Escherichia coli NA114 (part 1 of 2)
Subsystem of iECNA114_1301, a genome-scale metabolic model of Escherichia coli NA114. It holds 248 reactions and 26 genes.
The model file names no subsystems; reactions are grouped by the subsystem or pathway that their identifiers have in BiGG, VMH, KEGG or MetaCyc, so a group may be only a fragment of its pathway.

1. Acyl-(acyl carrier protein):phosphate acyltransferase (C12:0)
   Dodecanoyl-ACP (n-C12:0ACP) + H+ + Phosphate → Acyl carrier protein + Dodecanoly-phosphate (n-C12:0)  (cytosol)
   Genes: acpP [ECNA114_1151] and plsX [ECNA114_1147]

2. Acyl-phosphate:glycerol-3-phosphate acyltransferase (C12:0)
   Dodecanoly-phosphate (n-C12:0) + Glycerol 3-phosphate → 1-dodecanoyl-sn-glycerol 3-phosphate + H+ + Phosphate  (cytosol)
   Genes: ECNA114_3152

3. 1-tetradecanoyl-sn-glycerol 3-phosphate O-acyltransferase (n-C12:0), EC 2.3.1.51
   1-dodecanoyl-sn-glycerol 3-phosphate + Dodecanoyl-ACP (n-C12:0ACP) → Acyl carrier protein + 1,2-didodecanoyl-sn-glycerol 3-phosphate  (cytosol)
   Genes: ECNA114_3105

4. CDP-diacylglycerol synthetase (n-C12:0), EC 2.7.7.41
   CTP + H+ + 1,2-didodecanoyl-sn-glycerol 3-phosphate → CDP-1,2-didodecanoylglycerol + Diphosphate  (cytosol)
   Genes: cdsA [ECNA114_0165]

5. CDP-Diacylglycerol pyrophostatase (n-C12:0), EC 3.6.1.26
   CDP-1,2-didodecanoylglycerol + H2O → CMP + 2 H+ + 1,2-didodecanoyl-sn-glycerol 3-phosphate  (cytosol)
   Genes: cdh [ECNA114_4057]

6. Phosphatidate phosphatase (n-C12:0)
   H2O + 1,2-didodecanoyl-sn-glycerol 3-phosphate → 1,2-Diacyl-sn-glycerol (didodecanoyl, n-C12:0) + Phosphate  (cytosol)
   Genes: pgpB [ECNA114_1469]

7. Diacylglycerol kinase (n-C12:0)
   1,2-Diacyl-sn-glycerol (didodecanoyl, n-C12:0) + ATP → ADP + H+ + 1,2-didodecanoyl-sn-glycerol 3-phosphate  (cytosol)
   Genes: dgkA [ECNA114_4199]

8. Phosphatidylserine syntase (n-C12:0), EC 2.7.8.8
   CDP-1,2-didodecanoylglycerol + L-Serine → CMP + H+ + Phosphatidylserine (didodecanoyl, n-C12:0)  (cytosol)
   Genes: pssA [ECNA114_2658]

9. Phosphatidylserine decarboxylase (n-C12:0), EC 4.1.1.65
   H+ + Phosphatidylserine (didodecanoyl, n-C12:0) → CO2 + Phosphatidylethanolamine (didodecanoyl, n-C12:0)  (cytosol)
   Genes: psd [ECNA114_4379]

10. Phosphatidylglycerol synthase (n-C12:0), EC 2.7.8.5
   CDP-1,2-didodecanoylglycerol + Glycerol 3-phosphate → CMP + H+ + Phosphatidylglycerophosphate (didodecanoyl, n-C12:0)  (cytosol)
   Genes: pqsA [ECNA114_2003]

11. Phosphatidylglycerol phosphate phosphatase (n-C14:0), EC 3.1.3.27
   H2O + Phosphatidylglycerophosphate (didodecanoyl, n-C12:0) → Phosphatidylglycerol (didodecanoyl, n-C12:0) + Phosphate  (cytosol)
   Genes: pgpB [ECNA114_1469] or pgpA [ECNA114_0395]

12. Lysophospholipase L2 (acyltransferase, 2-acyl-glycerophosphoethanolamine, n-C12:0)
   2-Acyl-sn-glycero-3-phosphoethanolamine (n-C12:0) + Phosphatidylglycerol (didodecanoyl, n-C12:0) → Acyl phosphatidylglycerol (n-C12:0) + Sn-Glycero-3-phosphoethanolamine  (cytosol)
   Genes: pldB [ECNA114_4117]

13. Glycerophosphodiester phosphodiesterase (Glycerophosphoethanolamine), EC 3.1.4.46, 3.1.4.2
   Sn-Glycero-3-phosphoethanolamine + H2O → Ethanolamine + Glycerol 3-phosphate + H+  (cytosol)
   Genes: ugpQ [ECNA114_3555]

14. Acyl-phosphate:glycerol-3-phosphate acyltransferase (C14:0)
   Glycerol 3-phosphate + Tetradecanoyl-phosphate (n-C14:0) → 1-tetradecanoyl-sn-glycerol 3-phosphate + H+ + Phosphate  (cytosol)
   Genes: ECNA114_3152

15. 1-tetradecanoyl-sn-glycerol 3-phosphate O-acyltransferase (n-C14:0), EC 2.3.1.51
   1-tetradecanoyl-sn-glycerol 3-phosphate + Myristoyl-ACP (n-C14:0ACP) → Acyl carrier protein + 1,2-ditetradecanoyl-sn-glycerol 3-phosphate  (cytosol)
   Genes: ECNA114_3105

16. CDP-diacylglycerol synthetase (n-C14:0), EC 2.7.7.41
   CTP + H+ + 1,2-ditetradecanoyl-sn-glycerol 3-phosphate → CDP-1,2-ditetradecanoylglycerol + Diphosphate  (cytosol)
   Genes: cdsA [ECNA114_0165]

17. CDP-Diacylglycerol pyrophostatase (n-C14:0), EC 3.6.1.26
   CDP-1,2-ditetradecanoylglycerol + H2O → CMP + 2 H+ + 1,2-ditetradecanoyl-sn-glycerol 3-phosphate  (cytosol)
   Genes: cdh [ECNA114_4057]

18. Phosphatidate phosphatase (n-C14:0)
   H2O + 1,2-ditetradecanoyl-sn-glycerol 3-phosphate → 1,2-Diacyl-sn-glycerol (ditetradecanoyl, n-C14:0) + Phosphate  (cytosol)
   Genes: pgpB [ECNA114_1469]

19. Diacylglycerol kinase (n-C14:0)
   1,2-Diacyl-sn-glycerol (ditetradecanoyl, n-C14:0) + ATP → ADP + H+ + 1,2-ditetradecanoyl-sn-glycerol 3-phosphate  (cytosol)
   Genes: dgkA [ECNA114_4199]

20. Phosphatidylserine syntase (n-C14:0)
   CDP-1,2-ditetradecanoylglycerol + L-Serine → CMP + H+ + Phosphatidylserine (ditetradecanoyl, n-C14:0)  (cytosol)
   Genes: pssA [ECNA114_2658]

21. Phosphatidylserine decarboxylase (n-C14:0)
   H+ + Phosphatidylserine (ditetradecanoyl, n-C14:0) → CO2 + Phosphatidylethanolamine (ditetradecanoyl, n-C14:0)  (cytosol)
   Genes: psd [ECNA114_4379]

22. Phosphatidylglycerol synthase (n-C14:0)
   CDP-1,2-ditetradecanoylglycerol + Glycerol 3-phosphate → CMP + H+ + Phosphatidylglycerophosphate (ditetradecanoyl, n-C14:0)  (cytosol)
   Genes: pqsA [ECNA114_2003]

23. Phosphatidylglycerol phosphate phosphatase (n-C14:0)
   H2O + Phosphatidylglycerophosphate (ditetradecanoyl, n-C14:0) → Phosphatidylglycerol (ditetradecanoyl, n-C14:0) + Phosphate  (cytosol)
   Genes: pgpB [ECNA114_1469] or pgpA [ECNA114_0395]

24. Lysophospholipase L2 (acyltransferase, 2-acyl-glycerophosphoethanolamine, n-C14:0)
   2-Acyl-sn-glycero-3-phosphoethanolamine (n-C14:0) + Phosphatidylglycerol (ditetradecanoyl, n-C14:0) → Acyl phosphatidylglycerol (n-C14:0) + Sn-Glycero-3-phosphoethanolamine  (cytosol)
   Genes: pldB [ECNA114_4117]

25. Lysophospholipase L2 (acyltransferase, 2-acyl-glycerophosphoglycerol, n-C14:0)
   2-Acyl-sn-glycero-3-phosphoglycerol (n-C14:0) + Phosphatidylglycerol (ditetradecanoyl, n-C14:0) → Acyl phosphatidylglycerol (n-C14:0) + Glycerophosphoglycerol  (cytosol)
   Genes: pldB [ECNA114_4117]

26. Glycerophosphodiester phosphodiesterase (Glycerophosphoglycerol), EC 3.1.4.46
   Glycerophosphoglycerol + H2O → Glycerol 3-phosphate + Glycerol + H+  (cytosol)
   Genes: ugpQ [ECNA114_3555]

27. Acyl-phosphate:glycerol-3-phosphate acyltransferase (C14:1)
   Glycerol 3-phosphate + Tetradecanoyl-phosphate (n-C14:1) → 1-tetradec-7-enoyl-sn-glycerol 3-phosphate + H+ + Phosphate  (cytosol)
   Genes: ECNA114_3152

28. 1-tetradec-7-enoyl-sn-glycerol 3-phosphate O-acyltransferase (n-C14:1), EC 2.3.1.51
   1-tetradec-7-enoyl-sn-glycerol 3-phosphate + Cis-tetradec-7-enoyl-[acyl-carrier protein] (n-C14:1) → Acyl carrier protein + 1,2-ditetradec-7-enoyl-sn-glycerol 3-phosphate  (cytosol)
   Genes: ECNA114_3105

29. CDP-diacylglycerol synthetase (n-C14:1), EC 2.7.7.41
   CTP + H+ + 1,2-ditetradec-7-enoyl-sn-glycerol 3-phosphate → CDP-1,2-ditetradec-7-enoylglycerol + Diphosphate  (cytosol)
   Genes: cdsA [ECNA114_0165]

30. CDP-Diacylglycerol pyrophostatase (n-C14:1), EC 3.6.1.26
   CDP-1,2-ditetradec-7-enoylglycerol + H2O → CMP + 2 H+ + 1,2-ditetradec-7-enoyl-sn-glycerol 3-phosphate  (cytosol)
   Genes: cdh [ECNA114_4057]

31. Phosphatidate phosphatase (n-C14:1)
   H2O + 1,2-ditetradec-7-enoyl-sn-glycerol 3-phosphate → 1,2-Diacyl-sn-glycerol (ditetradec-7-enoyl, n-C14:1) + Phosphate  (cytosol)
   Genes: pgpB [ECNA114_1469]

32. Diacylglycerol kinase (n-C14:1)
   1,2-Diacyl-sn-glycerol (ditetradec-7-enoyl, n-C14:1) + ATP → ADP + H+ + 1,2-ditetradec-7-enoyl-sn-glycerol 3-phosphate  (cytosol)
   Genes: dgkA [ECNA114_4199]

33. Phosphatidylserine syntase (n-C14:1)
   CDP-1,2-ditetradec-7-enoylglycerol + L-Serine → CMP + H+ + Phosphatidylserine (ditetradec-7-enoyl, n-C14:1)  (cytosol)
   Genes: pssA [ECNA114_2658]

34. Phosphatidylserine decarboxylase (n-C14:1)
   H+ + Phosphatidylserine (ditetradec-7-enoyl, n-C14:1) → CO2 + Phosphatidylethanolamine (ditetradec-7-enoyl, n-C14:1)  (cytosol)
   Genes: psd [ECNA114_4379]

35. Phosphatidylglycerol synthase (n-C14:1)
   CDP-1,2-ditetradec-7-enoylglycerol + Glycerol 3-phosphate → CMP + H+ + Phosphatidylglycerophosphate (ditetradec-7-enoyl, n-C14:1)  (cytosol)
   Genes: pqsA [ECNA114_2003]

36. Phosphatidylglycerol phosphate phosphatase (n-C14:1)
   H2O + Phosphatidylglycerophosphate (ditetradec-7-enoyl, n-C14:1) → Phosphatidylglycerol (ditetradec-7-enoyl, n-C14:1) + Phosphate  (cytosol)
   Genes: pgpB [ECNA114_1469] or pgpA [ECNA114_0395]

37. Lysophospholipase L2 (acyltransferase, 2-acyl-glycerophosphoethanolamine, n-C14:1)
   2-Acyl-sn-glycero-3-phosphoethanolamine (n-C14:1) + Phosphatidylglycerol (ditetradec-7-enoyl, n-C14:1) → Acyl phosphatidylglycerol (n-C14:1) + Sn-Glycero-3-phosphoethanolamine  (cytosol)
   Genes: pldB [ECNA114_4117]

38. Lysophospholipase L2 (acyltransferase, 2-acyl-glycerophosphoglycerol, n-C14:1)
   2-Acyl-sn-glycero-3-phosphoglycerol (n-C14:1) + Phosphatidylglycerol (ditetradec-7-enoyl, n-C14:1) → Acyl phosphatidylglycerol (n-C14:1) + Glycerophosphoglycerol  (cytosol)
   Genes: pldB [ECNA114_4117]

39. Acyl-phosphate:glycerol-3-phosphate acyltransferase (C16:0)
   Glycerol 3-phosphate + Hexadecanoyl-phosphate (n-C16:0) → 1-hexadecanoyl-sn-glycerol 3-phosphate + H+ + Phosphate  (cytosol)
   Genes: ECNA114_3152

40. 1-hexadecanoyl-sn-glycerol 3-phosphate O-acyltransferase (n-C16:0), EC 2.3.1.51
   1-hexadecanoyl-sn-glycerol 3-phosphate + Palmitoyl-ACP (n-C16:0ACP) → Acyl carrier protein + 1,2-dihexadecanoyl-sn-glycerol 3-phosphate  (cytosol)
   Genes: ECNA114_3105

41. CDP-diacylglycerol synthetase (n-C16:0), EC 2.7.7.41
   CTP + H+ + 1,2-dihexadecanoyl-sn-glycerol 3-phosphate → CDP-1,2-dihexadecanoylglycerol + Diphosphate  (cytosol)
   Genes: cdsA [ECNA114_0165]

42. CDP-Diacylglycerol pyrophostatase (n-C16:0), EC 3.6.1.26
   CDP-1,2-dihexadecanoylglycerol + H2O → CMP + 2 H+ + 1,2-dihexadecanoyl-sn-glycerol 3-phosphate  (cytosol)
   Genes: cdh [ECNA114_4057]

43. Phosphatidate phosphatase (n-C16:0), EC 3.1.3.4
   H2O + 1,2-dihexadecanoyl-sn-glycerol 3-phosphate → 1,2-Diacyl-sn-glycerol (dihexadecanoyl, n-C16:0) + Phosphate  (cytosol)
   Genes: pgpB [ECNA114_1469]

44. Diacylglycerol kinase (n-C16:0), EC 2.7.1.107
   1,2-Diacyl-sn-glycerol (dihexadecanoyl, n-C16:0) + ATP → ADP + H+ + 1,2-dihexadecanoyl-sn-glycerol 3-phosphate  (cytosol)
   Genes: dgkA [ECNA114_4199]

45. Phosphatidylserine syntase (n-C16:0), EC 2.7.8.8
   CDP-1,2-dihexadecanoylglycerol + L-Serine → CMP + H+ + Phosphatidylserine (dihexadecanoyl, n-C16:0)  (cytosol)
   Genes: pssA [ECNA114_2658]

46. Phosphatidylserine decarboxylase (n-C16:0), EC 4.1.1.65
   H+ + Phosphatidylserine (dihexadecanoyl, n-C16:0) → CO2 + Phosphatidylethanolamine (dihexadecanoyl, n-C16:0)  (cytosol)
   Genes: psd [ECNA114_4379]

47. Phosphatidylglycerol synthase (n-C16:0), EC 2.7.8.5
   CDP-1,2-dihexadecanoylglycerol + Glycerol 3-phosphate → CMP + H+ + Phosphatidylglycerophosphate (dihexadecanoyl, n-C16:0)  (cytosol)
   Genes: pqsA [ECNA114_2003]

48. Phosphatidylglycerol phosphate phosphatase (n-C16:0), EC 3.1.3.27
   H2O + Phosphatidylglycerophosphate (dihexadecanoyl, n-C16:0) → Phosphatidylglycerol (dihexadecanoyl, n-C16:0) + Phosphate  (cytosol)
   Genes: pgpA [ECNA114_0395] or pgpB [ECNA114_1469]

49. Lysophospholipase L2 (acyltransferase, 2-acyl-glycerophosphoethanolamine, n-C16:0)
   2-Acyl-sn-glycero-3-phosphoethanolamine (n-C16:0) + Phosphatidylglycerol (dihexadecanoyl, n-C16:0) → Acyl phosphatidylglycerol (n-C16:0) + Sn-Glycero-3-phosphoethanolamine  (cytosol)
   Genes: pldB [ECNA114_4117]

50. Lysophospholipase L2 (acyltransferase, 2-acyl-glycerophosphoglycerol, n-C16:0)
   2-Acyl-sn-glycero-3-phosphoglycerol (n-C16:0) + Phosphatidylglycerol (dihexadecanoyl, n-C16:0) → Acyl phosphatidylglycerol (n-C16:0) + Glycerophosphoglycerol  (cytosol)
   Genes: pldB [ECNA114_4117]

51. Acyl-phosphate:glycerol-3-phosphate acyltransferase (C16:1)
   Glycerol 3-phosphate + Hexadecanoyl-phosphate (n-C16:1) → 1-hexadec-9-enoyl-sn-glycerol 3-phosphate + H+ + Phosphate  (cytosol)
   Genes: ECNA114_3152

52. 1-hexadec-7-enoyl-sn-glycerol 3-phosphate O-acyltransferase (n-C16:1), EC 2.3.1.51
   1-hexadec-9-enoyl-sn-glycerol 3-phosphate + Cis-hexadec-9-enoyl-[acyl-carrier protein] (n-C16:1) → Acyl carrier protein + 1,2-dihexadec-9-enoyl-sn-glycerol 3-phosphate  (cytosol)
   Genes: ECNA114_3105

53. CDP-diacylglycerol synthetase (n-C16:1), EC 2.7.7.41
   CTP + H+ + 1,2-dihexadec-9-enoyl-sn-glycerol 3-phosphate → CDP-1,2-dihexadec-9-enoylglycerol + Diphosphate  (cytosol)
   Genes: cdsA [ECNA114_0165]

54. CDP-Diacylglycerol pyrophostatase (n-C16:1), EC 3.6.1.26
   CDP-1,2-dihexadec-9-enoylglycerol + H2O → CMP + 2 H+ + 1,2-dihexadec-9-enoyl-sn-glycerol 3-phosphate  (cytosol)
   Genes: cdh [ECNA114_4057]

55. Phosphatidate phosphatase (n-C16:1)
   H2O + 1,2-dihexadec-9-enoyl-sn-glycerol 3-phosphate → 1,2-Diacyl-sn-glycerol (dihexadec-9-enoyl, n-C16:1) + Phosphate  (cytosol)
   Genes: pgpB [ECNA114_1469]

56. Diacylglycerol kinase (n-C16:1)
   1,2-Diacyl-sn-glycerol (dihexadec-9-enoyl, n-C16:1) + ATP → ADP + H+ + 1,2-dihexadec-9-enoyl-sn-glycerol 3-phosphate  (cytosol)
   Genes: dgkA [ECNA114_4199]

57. Phosphatidylserine syntase (n-C16:1), EC 2.7.8.8
   CDP-1,2-dihexadec-9-enoylglycerol + L-Serine → CMP + H+ + Phosphatidylserine (dihexadec-9-enoyl, n-C16:1)  (cytosol)
   Genes: pssA [ECNA114_2658]

58. Phosphatidylserine decarboxylase (n-C16:1), EC 4.1.1.65
   H+ + Phosphatidylserine (dihexadec-9-enoyl, n-C16:1) → CO2 + Phosphatidylethanolamine (dihexadec-9enoyl, n-C16:1)  (cytosol)
   Genes: psd [ECNA114_4379]

59. Cyclopropane fatty acid synthase (Phosphatidylethanolamine, n-C16:0), EC 2.1.1.79
   2 S-Adenosyl-L-methionine + Phosphatidylethanolamine (dihexadec-9enoyl, n-C16:1) → 2 S-Adenosyl-L-homocysteine + Cyclopropane phosphatidylethanolamine (dihexadec-9,10-cyclo-anoyl, n-C16:0 cyclo) + 2 H+  (cytosol)
   Genes: cfa [ECNA114_1709]

60. Phosphatidylglycerol synthase (n-C16:1), EC 2.7.8.5
   CDP-1,2-dihexadec-9-enoylglycerol + Glycerol 3-phosphate → CMP + H+ + Phosphatidylglycerophosphate (dihexadec-9-enoyl, n-C16:1)  (cytosol)
   Genes: pqsA [ECNA114_2003]

61. Phosphatidylglycerol phosphate phosphatase (n-C16:1), EC 3.1.3.27
   H2O + Phosphatidylglycerophosphate (dihexadec-9-enoyl, n-C16:1) → Phosphatidylglycerol (dihexadec-9-enoyl, n-C16:1) + Phosphate  (cytosol)
   Genes: pgpB [ECNA114_1469] or pgpA [ECNA114_0395]

62. Cyclopropane fatty acid synthase (Phosphatidylglycerol, n-C16:0), EC 2.1.1.79
   2 S-Adenosyl-L-methionine + Phosphatidylglycerol (dihexadec-9-enoyl, n-C16:1) → 2 S-Adenosyl-L-homocysteine + Cyclopropane phosphatidylglycerol (dihexadec-9,10-cyclo-anoyl, n-C16:0 cyclo) + 2 H+  (cytosol)
   Genes: cfa [ECNA114_1709]

63. Lysophospholipase L2 (acyltransferase, 2-acyl-glycerophosphoethanolamine, n-C16:1)
   2-Acyl-sn-glycero-3-phosphoethanolamine (n-C16:1) + Phosphatidylglycerol (dihexadec-9-enoyl, n-C16:1) → Acyl phosphatidylglycerol (n-C16:1) + Sn-Glycero-3-phosphoethanolamine  (cytosol)
   Genes: pldB [ECNA114_4117]

64. Lysophospholipase L2 (acyltransferase, 2-acyl-glycerophosphoglycerol, n-C16:1)
   2-Acyl-sn-glycero-3-phosphoglycerol (n-C16:1) + Phosphatidylglycerol (dihexadec-9-enoyl, n-C16:1) → Acyl phosphatidylglycerol (n-C16:1) + Glycerophosphoglycerol  (cytosol)
   Genes: pldB [ECNA114_4117]

65. Acyl-phosphate:glycerol-3-phosphate acyltransferase (C18:0)
   Glycerol 3-phosphate + Octadecanoyl-phosphate (n-C18:0) → 1-octadecanoyl-sn-glycerol 3-phosphate + H+ + Phosphate  (cytosol)
   Genes: ECNA114_3152

66. 1-octadecanoyl-sn-glycerol 3-phosphate O-acyltransferase (n-C18:0), EC 2.3.1.51
   1-octadecanoyl-sn-glycerol 3-phosphate + Octadecanoyl-ACP (n-C18:0ACP) → Acyl carrier protein + 1,2-dioctadecanoyl-sn-glycerol 3-phosphate  (cytosol)
   Genes: ECNA114_3105

67. CDP-diacylglycerol synthetase (n-C18:0), EC 2.7.7.41
   CTP + H+ + 1,2-dioctadecanoyl-sn-glycerol 3-phosphate → CDP-1,2-dioctadecanoylglycerol + Diphosphate  (cytosol)
   Genes: cdsA [ECNA114_0165]

68. CDP-Diacylglycerol pyrophostatase (n-C18:0), EC 3.6.1.26
   CDP-1,2-dioctadecanoylglycerol + H2O → CMP + 2 H+ + 1,2-dioctadecanoyl-sn-glycerol 3-phosphate  (cytosol)
   Genes: cdh [ECNA114_4057]

69. Phosphatidate phosphatase (n-C18:0)
   H2O + 1,2-dioctadecanoyl-sn-glycerol 3-phosphate → 1,2-Diacyl-sn-glycerol (dioctadecanoyl, n-C18:0) + Phosphate  (cytosol)
   Genes: pgpB [ECNA114_1469]

70. Diacylglycerol kinase (n-C18:0)
   1,2-Diacyl-sn-glycerol (dioctadecanoyl, n-C18:0) + ATP → ADP + H+ + 1,2-dioctadecanoyl-sn-glycerol 3-phosphate  (cytosol)
   Genes: dgkA [ECNA114_4199]

71. Phosphatidylserine syntase (n-C18:0), EC 2.7.8.8
   CDP-1,2-dioctadecanoylglycerol + L-Serine → CMP + H+ + Phosphatidylserine (dioctadecanoyl, n-C18:0)  (cytosol)
   Genes: pssA [ECNA114_2658]

72. Phosphatidylserine decarboxylase (n-C18:0), EC 4.1.1.65
   H+ + Phosphatidylserine (dioctadecanoyl, n-C18:0) → CO2 + Phosphatidylethanolamine (dioctadecanoyl, n-C18:0)  (cytosol)
   Genes: psd [ECNA114_4379]

73. Phosphatidylglycerol synthase (n-C18:0), EC 2.7.8.5
   CDP-1,2-dioctadecanoylglycerol + Glycerol 3-phosphate → CMP + H+ + Phosphatidylglycerophosphate (dioctadecanoyl, n-C18:0)  (cytosol)
   Genes: pqsA [ECNA114_2003]

74. Phosphatidylglycerol phosphate phosphatase (n-C18:0), EC 3.1.3.27
   H2O + Phosphatidylglycerophosphate (dioctadecanoyl, n-C18:0) → Phosphatidylglycerol (dioctadecanoyl, n-C18:0) + Phosphate  (cytosol)
   Genes: pgpA [ECNA114_0395] or pgpB [ECNA114_1469]

75. Lysophospholipase L2 (acyltransferase, 2-acyl-glycerophosphoethanolamine, n-C18:0)
   2-Acyl-sn-glycero-3-phosphoethanolamine (n-C18:0) + Phosphatidylglycerol (dioctadecanoyl, n-C18:0) → Acyl phosphatidylglycerol (n-C18:0) + Sn-Glycero-3-phosphoethanolamine  (cytosol)
   Genes: pldB [ECNA114_4117]

76. Lysophospholipase L2 (acyltransferase, 2-acyl-glycerophosphoglycerol, n-C18:0)
   2-Acyl-sn-glycero-3-phosphoglycerol (n-C18:0) + Phosphatidylglycerol (dioctadecanoyl, n-C18:0) → Acyl phosphatidylglycerol (n-C18:0) + Glycerophosphoglycerol  (cytosol)
   Genes: pldB [ECNA114_4117]

77. Acyl-phosphate:glycerol-3-phosphate acyltransferase (C18:1)
   Glycerol 3-phosphate + Octadecanoyl-phosphate (n-C18:1) → 1-octadec-11-enoyl-sn-glycerol 3-phosphate + H+ + Phosphate  (cytosol)
   Genes: ECNA114_3152

78. 1-octadec-7-enoyl-sn-glycerol 3-phosphate O-acyltransferase (n-C18:1), EC 2.3.1.51
   1-octadec-11-enoyl-sn-glycerol 3-phosphate + Cis-octadec-11-enoyl-[acyl-carrier protein] (n-C18:1) → Acyl carrier protein + 1,2-dioctadec-11-enoyl-sn-glycerol 3-phosphate  (cytosol)
   Genes: ECNA114_3105

79. CDP-diacylglycerol synthetase (n-C18:1), EC 2.7.7.41
   CTP + H+ + 1,2-dioctadec-11-enoyl-sn-glycerol 3-phosphate → CDP-1,2-dioctadec-11-enoylglycerol + Diphosphate  (cytosol)
   Genes: cdsA [ECNA114_0165]

80. CDP-Diacylglycerol pyrophostatase (n-C18:1), EC 3.6.1.26
   CDP-1,2-dioctadec-11-enoylglycerol + H2O → CMP + 2 H+ + 1,2-dioctadec-11-enoyl-sn-glycerol 3-phosphate  (cytosol)
   Genes: cdh [ECNA114_4057]

81. Phosphatidate phosphatase (n-C18:1)
   H2O + 1,2-dioctadec-11-enoyl-sn-glycerol 3-phosphate → 1,2-Diacyl-sn-glycerol (dioctadec-11-enoyl, n-C18:1) + Phosphate  (cytosol)
   Genes: pgpB [ECNA114_1469]

82. Diacylglycerol kinase (n-C18:1)
   1,2-Diacyl-sn-glycerol (dioctadec-11-enoyl, n-C18:1) + ATP → ADP + H+ + 1,2-dioctadec-11-enoyl-sn-glycerol 3-phosphate  (cytosol)
   Genes: dgkA [ECNA114_4199]

83. Phosphatidylserine syntase (n-C18:1), EC 2.7.8.8
   CDP-1,2-dioctadec-11-enoylglycerol + L-Serine → CMP + H+ + Phosphatidylserine (dioctadec-11-enoyl, n-C18:1)  (cytosol)
   Genes: pssA [ECNA114_2658]

84. Phosphatidylserine decarboxylase (n-C18:1), EC 4.1.1.65
   H+ + Phosphatidylserine (dioctadec-11-enoyl, n-C18:1) → CO2 + Phosphatidylethanolamine (dioctadec-11-enoyl, n-C18:1)  (cytosol)
   Genes: psd [ECNA114_4379]

85. Cyclopropane fatty acid synthase (Phosphatidylethanolamine, n-C18:0), EC 2.1.1.79
   2 S-Adenosyl-L-methionine + Phosphatidylethanolamine (dioctadec-11-enoyl, n-C18:1) → 2 S-Adenosyl-L-homocysteine + Cyclopropane phosphatidylethanolamine (dioctadec-11,12-cyclo-anoyl, n-C18:0 cyclo) + 2 H+  (cytosol)
   Genes: cfa [ECNA114_1709]

86. Phosphatidylglycerol synthase (n-C18:1), EC 2.7.8.5
   CDP-1,2-dioctadec-11-enoylglycerol + Glycerol 3-phosphate → CMP + H+ + Phosphatidylglycerophosphate (dioctadec-11-enoyl, n-C18:1)  (cytosol)
   Genes: pqsA [ECNA114_2003]

87. Phosphatidylglycerol phosphate phosphatase (n-C18:1), EC 3.1.3.27
   H2O + Phosphatidylglycerophosphate (dioctadec-11-enoyl, n-C18:1) → Phosphatidylglycerol (dioctadec-11-enoyl, n-C18:1) + Phosphate  (cytosol)
   Genes: pgpB [ECNA114_1469] or pgpA [ECNA114_0395]

88. Cyclopropane fatty acid synthase (Phosphatidylglycerol, n-C18:0), EC 2.1.1.79
   2 S-Adenosyl-L-methionine + Phosphatidylglycerol (dioctadec-11-enoyl, n-C18:1) → 2 S-Adenosyl-L-homocysteine + Cyclopropane phosphatidylglycerol (dioctadec-11,12-cyclo-anoyl, n-C18:0 cyclo) + 2 H+  (cytosol)
   Genes: cfa [ECNA114_1709]

89. Lysophospholipase L2 (acyltransferase, 2-acyl-glycerophosphoethanolamine, n-C18:1)
   2-Acyl-sn-glycero-3-phosphoethanolamine (n-C18:1) + Phosphatidylglycerol (dioctadec-11-enoyl, n-C18:1) → Acyl phosphatidylglycerol (n-C18:1) + Sn-Glycero-3-phosphoethanolamine  (cytosol)
   Genes: pldB [ECNA114_4117]

90. Lysophospholipase L2 (acyltransferase, 2-acyl-glycerophosphoglycerol, n-C18:1)
   2-Acyl-sn-glycero-3-phosphoglycerol (n-C18:1) + Phosphatidylglycerol (dioctadec-11-enoyl, n-C18:1) → Acyl phosphatidylglycerol (n-C18:1) + Glycerophosphoglycerol  (cytosol)
   Genes: pldB [ECNA114_4117]

91. Glycerol-3-phosphate acyltransferase (C12:0), EC 2.3.1.15
   Dodecanoyl-ACP (n-C12:0ACP) + Glycerol 3-phosphate → 1-dodecanoyl-sn-glycerol 3-phosphate + Acyl carrier protein  (cytosol)
   Genes: acpP [ECNA114_1151] and plsB [ECNA114_4198]

92. Glycerol-3-phosphate acyltransferase (C14:0), EC 2.3.1.15
   Glycerol 3-phosphate + Myristoyl-ACP (n-C14:0ACP) → 1-tetradecanoyl-sn-glycerol 3-phosphate + Acyl carrier protein  (cytosol)
   Genes: acpP [ECNA114_1151] and plsB [ECNA114_4198]

93. Glycerol-3-phosphate acyltransferase (C14:1), EC 2.3.1.15
   Glycerol 3-phosphate + Cis-tetradec-7-enoyl-[acyl-carrier protein] (n-C14:1) → 1-tetradec-7-enoyl-sn-glycerol 3-phosphate + Acyl carrier protein  (cytosol)
   Genes: acpP [ECNA114_1151] and plsB [ECNA114_4198]

94. Glycerol-3-phosphate acyltransferase (C16:0), EC 2.3.1.15
   Glycerol 3-phosphate + Palmitoyl-ACP (n-C16:0ACP) → 1-hexadecanoyl-sn-glycerol 3-phosphate + Acyl carrier protein  (cytosol)
   Genes: acpP [ECNA114_1151] and plsB [ECNA114_4198]

95. Glycerol-3-phosphate acyltransferase (C16:1), EC 2.3.1.15
   Glycerol 3-phosphate + Cis-hexadec-9-enoyl-[acyl-carrier protein] (n-C16:1) → 1-hexadec-9-enoyl-sn-glycerol 3-phosphate + Acyl carrier protein  (cytosol)
   Genes: acpP [ECNA114_1151] and plsB [ECNA114_4198]

96. Glycerol-3-phosphate acyltransferase (C18:0), EC 2.3.1.15
   Glycerol 3-phosphate + Octadecanoyl-ACP (n-C18:0ACP) → 1-octadecanoyl-sn-glycerol 3-phosphate + Acyl carrier protein  (cytosol)
   Genes: acpP [ECNA114_1151] and plsB [ECNA114_4198]

97. Glycerol-3-phosphate acyltransferase (C18:1), EC 2.3.1.15
   Glycerol 3-phosphate + Cis-octadec-11-enoyl-[acyl-carrier protein] (n-C18:1) → 1-octadec-11-enoyl-sn-glycerol 3-phosphate + Acyl carrier protein  (cytosol)
   Genes: acpP [ECNA114_1151] and plsB [ECNA114_4198]

98. Lysophospholipase L2 (acyltransferase, 2-acyl-glycerophosphoglycerol, n-C12:0)
   2-Acyl-sn-glycero-3-phosphoglycerol (n-C12:0) + Phosphatidylglycerol (didodecanoyl, n-C12:0) → Acyl phosphatidylglycerol (n-C12:0) + Glycerophosphoglycerol  (cytosol)
   Genes: pldB [ECNA114_4117]

99. Acylphosphatase (C12:0)
   Dodecanoly-phosphate (n-C12:0) + H2O → Dodecanoate (n-C12:0) + 2 H+ + Phosphate  (cytosol)
   Genes: yccX [ECNA114_1048]

100. 2-acyl-glycerophospho-ethanolamine acyltransferase (n-C12:0)
   2-Acyl-sn-glycero-3-phosphoethanolamine (n-C12:0) + ATP + Dodecanoate (n-C12:0) → AMP + Phosphatidylethanolamine (didodecanoyl, n-C12:0) + Diphosphate  (cytosol)
   Genes: aas [ECNA114_2896]

101. 2-acyl-glycerophospho-glycerol acyltransferase (n-C12:0)
   2-Acyl-sn-glycero-3-phosphoglycerol (n-C12:0) + ATP + Dodecanoate (n-C12:0) → AMP + Phosphatidylglycerol (didodecanoyl, n-C12:0) + Diphosphate  (cytosol)
   Genes: aas [ECNA114_2896]

102. Acyl-(acyl carrier protein):phosphate acyltransferase (C14:0)
   H+ + Myristoyl-ACP (n-C14:0ACP) + Phosphate → Acyl carrier protein + Tetradecanoyl-phosphate (n-C14:0)  (cytosol)
   Genes: acpP [ECNA114_1151] and plsX [ECNA114_1147]

103. Acylphosphatase (C14:0)
   H2O + Tetradecanoyl-phosphate (n-C14:0) → 2 H+ + Phosphate + Tetradecanoate (n-C14:0)  (cytosol)
   Genes: yccX [ECNA114_1048]

104. 2-acyl-glycerophospho-ethanolamine acyltransferase (n-C14:0)
   2-Acyl-sn-glycero-3-phosphoethanolamine (n-C14:0) + ATP + Tetradecanoate (n-C14:0) → AMP + Phosphatidylethanolamine (ditetradecanoyl, n-C14:0) + Diphosphate  (cytosol)
   Genes: aas [ECNA114_2896]

105. 2-acyl-glycerophospho-glycerol acyltransferase (n-C14:0)
   2-Acyl-sn-glycero-3-phosphoglycerol (n-C14:0) + ATP + Tetradecanoate (n-C14:0) → AMP + Phosphatidylglycerol (ditetradecanoyl, n-C14:0) + Diphosphate  (cytosol)
   Genes: aas [ECNA114_2896]

106. Acyl-(acyl carrier protein):phosphate acyltransferase (C14:1)
   H+ + Phosphate + Cis-tetradec-7-enoyl-[acyl-carrier protein] (n-C14:1) → Acyl carrier protein + Tetradecanoyl-phosphate (n-C14:1)  (cytosol)
   Genes: acpP [ECNA114_1151] and plsX [ECNA114_1147]

107. Acylphosphatase (C14:1)
   H2O + Tetradecanoyl-phosphate (n-C14:1) → 2 H+ + Phosphate + Tetradecenoate (n-C14:1)  (cytosol)
   Genes: yccX [ECNA114_1048]

108. 2-acyl-glycerophospho-ethanolamine acyltransferase (n-C14:1)
   2-Acyl-sn-glycero-3-phosphoethanolamine (n-C14:1) + ATP + Tetradecenoate (n-C14:1) → AMP + Phosphatidylethanolamine (ditetradec-7-enoyl, n-C14:1) + Diphosphate  (cytosol)
   Genes: aas [ECNA114_2896]

109. 2-acyl-glycerophospho-glycerol acyltransferase (n-C14:1)
   2-Acyl-sn-glycero-3-phosphoglycerol (n-C14:1) + ATP + Tetradecenoate (n-C14:1) → AMP + Phosphatidylglycerol (ditetradec-7-enoyl, n-C14:1) + Diphosphate  (cytosol)
   Genes: aas [ECNA114_2896]

110. Acyl-(acyl carrier protein):phosphate acyltransferase (C16:0)
   H+ + Palmitoyl-ACP (n-C16:0ACP) + Phosphate → Acyl carrier protein + Hexadecanoyl-phosphate (n-C16:0)  (cytosol)
   Genes: acpP [ECNA114_1151] and plsX [ECNA114_1147]

111. Acylphosphatase (C16:0)
   H2O + Hexadecanoyl-phosphate (n-C16:0) → 2 H+ + Hexadecanoate (n-C16:0) + Phosphate  (cytosol)
   Genes: yccX [ECNA114_1048]

112. 2-acyl-glycerophospho-ethanolamine acyltransferase (n-C16:0), EC 2.3.1.40
   2-Acyl-sn-glycero-3-phosphoethanolamine (n-C16:0) + ATP + Hexadecanoate (n-C16:0) → AMP + Phosphatidylethanolamine (dihexadecanoyl, n-C16:0) + Diphosphate  (cytosol)
   Genes: aas [ECNA114_2896]

113. 2-acyl-glycerophospho-glycerol acyltransferase (n-C16:0)
   2-Acyl-sn-glycero-3-phosphoglycerol (n-C16:0) + ATP + Hexadecanoate (n-C16:0) → AMP + Phosphatidylglycerol (dihexadecanoyl, n-C16:0) + Diphosphate  (cytosol)
   Genes: aas [ECNA114_2896]

114. Acyl-(acyl carrier protein):phosphate acyltransferase (C16:1)
   H+ + Cis-hexadec-9-enoyl-[acyl-carrier protein] (n-C16:1) + Phosphate → Acyl carrier protein + Hexadecanoyl-phosphate (n-C16:1)  (cytosol)
   Genes: acpP [ECNA114_1151] and plsX [ECNA114_1147]

115. Acylphosphatase (C16:1)
   H2O + Hexadecanoyl-phosphate (n-C16:1) → 2 H+ + Hexadecenoate (n-C16:1) + Phosphate  (cytosol)
   Genes: yccX [ECNA114_1048]

116. 2-acyl-glycerophospho-ethanolamine acyltransferase (n-C16:1)
   2-Acyl-sn-glycero-3-phosphoethanolamine (n-C16:1) + ATP + Hexadecenoate (n-C16:1) → AMP + Phosphatidylethanolamine (dihexadec-9enoyl, n-C16:1) + Diphosphate  (cytosol)
   Genes: aas [ECNA114_2896]

117. 2-acyl-glycerophospho-glycerol acyltransferase (n-C16:1)
   2-Acyl-sn-glycero-3-phosphoglycerol (n-C16:1) + ATP + Hexadecenoate (n-C16:1) → AMP + Phosphatidylglycerol (dihexadec-9-enoyl, n-C16:1) + Diphosphate  (cytosol)
   Genes: aas [ECNA114_2896]

118. Acyl-(acyl carrier protein):phosphate acyltransferase (C18:0)
   H+ + Octadecanoyl-ACP (n-C18:0ACP) + Phosphate → Acyl carrier protein + Octadecanoyl-phosphate (n-C18:0)  (cytosol)
   Genes: acpP [ECNA114_1151] and plsX [ECNA114_1147]

119. Acylphosphatase (C18:0)
   H2O + Octadecanoyl-phosphate (n-C18:0) → 2 H+ + Octadecanoate (n-C18:0) + Phosphate  (cytosol)
   Genes: yccX [ECNA114_1048]

120. 2-acyl-glycerophospho-ethanolamine acyltransferase (n-C18:0), EC 2.3.1.40
   2-Acyl-sn-glycero-3-phosphoethanolamine (n-C18:0) + ATP + Octadecanoate (n-C18:0) → AMP + Phosphatidylethanolamine (dioctadecanoyl, n-C18:0) + Diphosphate  (cytosol)
   Genes: aas [ECNA114_2896]

121. 2-acyl-glycerophospho-glycerol acyltransferase (n-C18:0)
   2-Acyl-sn-glycero-3-phosphoglycerol (n-C18:0) + ATP + Octadecanoate (n-C18:0) → AMP + Phosphatidylglycerol (dioctadecanoyl, n-C18:0) + Diphosphate  (cytosol)
   Genes: aas [ECNA114_2896]

122. Acyl-(acyl carrier protein):phosphate acyltransferase (C18:1)
   H+ + Cis-octadec-11-enoyl-[acyl-carrier protein] (n-C18:1) + Phosphate → Acyl carrier protein + Octadecanoyl-phosphate (n-C18:1)  (cytosol)
   Genes: acpP [ECNA114_1151] and plsX [ECNA114_1147]

123. Acylphosphatase (C18:1)
   H2O + Octadecanoyl-phosphate (n-C18:1) → 2 H+ + Octadecenoate (n-C18:1) + Phosphate  (cytosol)
   Genes: yccX [ECNA114_1048]

124. 2-acyl-glycerophospho-ethanolamine acyltransferase (n-C18:1)
   2-Acyl-sn-glycero-3-phosphoethanolamine (n-C18:1) + ATP + Octadecenoate (n-C18:1) → AMP + Phosphatidylethanolamine (dioctadec-11-enoyl, n-C18:1) + Diphosphate  (cytosol)
   Genes: aas [ECNA114_2896]